ModelSEED model template for microbial. Each reaction is followed by the functional roles that bring it into a model.

NAD + Oxo-glutarate-dehydrogenase-DH-lipoyl <=> NADH + H+ + BCAA-dehydrogenase-lipoyl (rxn37654; gapfilling)
NAD + Pyruvate-dehydrogenase-dihydrolipoate => NADH + H+ + BCAA-dehydrogenase-lipoyl (rxn37655; gapfilling)
NAD + Oxo-glutarate-dehydrogenase-DH-lipoyl <=> NADH + H+ + Pyruvate-dehydrogenase-lipoate (rxn37656; gapfilling)
NADP + L-Lyxitol <=> NADPH + H+ + beta-D-Ribofuranose (rxn37662; gapfilling)
NAD + L-Lyxitol <=> NADH + H+ + beta-D-Ribofuranose (rxn37663; gapfilling)
NADP + Xylitol <=> NADPH + H+ + beta-D-Ribofuranose (rxn37664; gapfilling)
NAD + Xylitol <=> NADH + H+ + beta-D-Ribofuranose (rxn37665; gapfilling)
NAD-P-OR-NOP + Sugar-alcohols <=> H+ + Aldoses + NADH-P-OR-NOP (rxn37666; gapfilling)
NADPH + H+ + 3-oxo-eicosatrienoyl-CoA <=> NADP + 3-hydroxy-eicosatrienoyl-CoA (rxn37724; gapfilling)
NADH + H+ + 3-oxo-eicosatrienoyl-CoA <=> NAD + 3-hydroxy-eicosatrienoyl-CoA (rxn37725; gapfilling)
UDP + H+ + 3-O-beta-D-glucosyl-daphnetin => UDP-glucose + 7,8-Dihydroxy-2H-1-benzopyran-2-one (rxn37730; gapfilling)
O2 + Acceptor + carlactone <=> H+ + Donor-H2 + carlactone carboxylate (rxn37742; gapfilling)
4-hydroxy-2-nonenal-glutathione conjugate => GSH + 4-hydroxy-2-nonenal (rxn37744; gapfilling)
3 NADPH + 3 O2 + 2 H+ + 24,25-Dihydrolanosterol => 4 H2O + 3 NADP + Formate + 4,4-dimethyl-5-alpha-cholesta-8,14-dien-3-beta-ol (rxn37747; gapfilling)
3 O2 + 2 H+ + 14-Demethyllanosterol + 3 NADH-P-OR-NOP <=> 4 H2O + 4alpha-Methylzymosterol-4-carboxylate + 3 NAD-P-OR-NOP (rxn37757; gapfilling)
3 NADH + 3 O2 + 2 H+ + 14-Demethyllanosterol => 4 H2O + 3 NAD + 4alpha-Methylzymosterol-4-carboxylate (rxn37758; gapfilling)
O2 + 1-dotriacontanol => H2O2 + dotriacontanal (rxn37770; gapfilling)
O2 + 1-Hexacosanol => H2O2 + hexacosanal (rxn37771; gapfilling)
O2 + Octacosanol => H2O2 + octacosanal (rxn37772; gapfilling)
O2 + 1-tetracosanol => H2O2 + tetracosanal (rxn37773; gapfilling)
O2 + 1-tetratriacontanol => H2O2 + tetratriacontanal (rxn37774; gapfilling)
Co2+ + Precorrin 2 <=> 3 H+ + cobalt-dihydrosirohydrochlorin (rxn37794; gapfilling)
General-rRNA-Substrates <=> Pseudouridine-containing-rRNAs (rxn37812; gapfilling)
docosane => 1-docosanol (rxn37832; gapfilling)
2H-1-benzopyran-2-one, 6-(beta-D-glucopyranosyloxy)-7-hydroxy- => 1-eicosanol (rxn37833; gapfilling)
C18-n-Alkane => 1-octadecanol (rxn37835; gapfilling)
1-pentatriacontanol => n-pentatriacontane (rxn37836; gapfilling)
n-tetradecane => 1-tetradecanol (rxn37837; gapfilling)
n-triacontane => 1-Triacontanol (rxn37838; gapfilling)
23-hydroxytricosanoate => tricosanoate (rxn37841; gapfilling)
25-hydroxypentacosanoate => pentacosanoate (rxn37843; gapfilling)
UDP-galactose => UDP-glucose (rxn37863; gapfilling)
NAD + Dihydro-Lipoyl-Proteins <=> NADH + H+ + Lipoyl-Protein (rxn37894; gapfilling)
S-Adenosyl-L-methionine + DNA cytosine <=> S-Adenosyl-homocysteine + DNA-N4-Methylcytosine (rxn37908; gapfilling)
H2O + Glucosylated-Glucose-Acceptors <=> beta-D-Glucose + Non-Glucosylated-Glucose-Acceptors (rxn37970; gapfilling)
H+ + Octadecanal + Reduced-ferredoxins <=> CO + Heptadecane + Oxidized-ferredoxins (rxn38242; gapfilling)
Malonyl-CoA + Long-Chain-234-Saturated-acyl-CoAs <=> CoA + CO2 + Long-Chain-oxoacyl-CoAs (rxn38428; gapfilling)
NADP + Long-Chain-234-Saturated-acyl-CoAs <=> NADPH + H+ + Long-Chain-Trans-23-Dehydroacyl-CoA (rxn38433; gapfilling)
H+ + Presqualene diphosphate + NADH-P-OR-NOP <=> PPi + Supraene + NAD-P-OR-NOP (rxn38676; gapfilling)
NADP => ATP + NAD (rxn38695; gapfilling)
GSH + Pantethine => Oxidized glutathione + Pantetheine (rxn38698; gapfilling)
NADPH + Oxidized-ferredoxins => NADP + H+ + Reduced-ferredoxins (rxn38837; gapfilling)
H2O + dGTP => PPi + AMP + H+ (rxn38853; gapfilling)
H2O + ATP => PPi + 2 H+ + cGMP (rxn38854; gapfilling)
H2O + ATP => PPi + H+ + dGMP (rxn38855; gapfilling)
H2O + dGTP <=> ADP + Phosphate + H+ (rxn38902; gapfilling)
H2O + ATP => Phosphate + H+ + dGDP (rxn38903; gapfilling)
2 H+ + coenzyme-Q7 <=> ubiquinol(7) (rxn38982; gapfilling)
Succinate + coenzyme-Q7 <=> Fumarate + ubiquinol(7) (rxn38991; gapfilling)
2 H2O + H+ + alpha-Aminopropiononitrile <=> NH3 + L-Alanine (rxn39086; gapfilling)
O-Succinyl-L-homoserine + Thioether <=> Succinate + Homocysteine (rxn39103; gapfilling)
2 GTP + H+ <=> PPi + GppppG (rxn00009; conditional)
2 Sucrose <=> D-Glucose + 1F-beta-D-Fructosylsucrose (rxn00012; conditional)
2 Glucose-1-phosphate <=> D-Glucose + D-glucose-1,6-biphosphate (rxn00013; conditional)
H2O2 + 2 Cytochrome c2+ <=> 2 H2O + 2 Cytochrome c3+ (rxn00014; conditional)
  requires: cytochrome-c peroxidase (EC 1.11.1.5)
2 NAD + 2 Hydroxylamine <=> 2 NADH + 2 H+ + Hyponitrite (rxn00017; conditional)
2 Cytochrome c3+ + 2 H2S2O3 <=> 2 Cytochrome c2+ + Tetrathionate (rxn00023; conditional)
2 Propanal <=> Propioin (rxn00030; conditional)
  requires: propioin synthase (EC 4.1.2.35)
O2 + 2 Choline <=> 2 H2O + 2 Betaine aldehyde (rxn00032; gapfilling)
O2 + 2 H+ + 2 6-Hydroxynicotinate <=> 2 CO2 + 2 2,5-Dihydroxypyridine (rxn00037; gapfilling)
2 beta-Glucogallin <=> D-Glucose + 1-O,6-O-Digalloyl-beta-D-glucose (rxn00039; conditional)
O2 + 2 Inosine <=> 2 H2O + 2 5'-Oxoinosine (rxn00042; conditional)
  requires: nucleoside oxidase (EC 1.1.3.28)
O2 + 2 Catechol <=> 2 H2O + 2 1,2-Benzoquinone (rxn00043; conditional)
  requires: catechol oxidase (EC 1.10.3.1) OR monophenol monooxygenase (EC 1.14.18.1)
H2O + N-(6-Aminohexanoyl)-6-aminohexanoate <=> 2 Epsilcapramine (rxn00044; conditional)
2 1-O-Sinapoyl-beta-D-glucose <=> D-Glucose + 1,2-Bis-O-sinapoyl-beta-D-glucoside (rxn00046; conditional)
4-(4-Deoxy-beta-D-gluc-4-enuronosyl)-D-galacturonate <=> 2 5-Dehydro-4-deoxy-D-glucuronate (rxn00047; gapfilling)
3 O2 + 4 Catechol <=> 6 H2O + 2 Dibenzo[1,4]dioxin-2,3-dione (rxn00057; conditional)
  requires: catechol oxidase (dimerizing) (EC 1.1.3.14) OR catechol oxidase (EC 1.10.3.1)
NAD + H+ + 2 Fe+2 <=> NADH + 2 Fe+3 (rxn00068; conditional)
ATP + (6S)-6-beta-Hydroxy-1,4,5,6-tetrahydronicotinamide-adenine dinucleotide <=> NADH + ADP + Phosphate + H+ (rxn00099; conditional)
H2O + Triphosphate <=> Phosphate + PPi + H+ (rxn00106; conditional)
AMP + UTP <=> ADP + UDP (rxn00118; conditional)
H2O + Phosphoenolpyruvate <=> Phosphate + Pyruvate (rxn00153; conditional)
NADP + CoA + Pyruvate <=> NADPH + CO2 + Acetyl-CoA (rxn00155; conditional)
ATP + L-Glutamate <=> ADP + alpha-D-Glutamyl phosphate (rxn00180; gapfilling)
ATP + L-Glutamate <=> ADP + L-Glutamyl 1-phosphate (rxn00181; conditional)
H2O + O2 + L-Glutamate <=> NH3 + 2-Oxoglutarate + H2O2 (rxn00185; conditional)
NADP + CoA + 2-Oxoglutarate <=> NADPH + CO2 + Succinyl-CoA (rxn00197; conditional)
  requires: oxoglutarate dehydrogenase (NADP+) (EC 1.2.1.52)
2-Oxoglutarate + H+ => CO2 + 4-Oxobutanoate (rxn00203; conditional)
CO2 + H2O2 + H+ <=> H2O + O2 + CO (rxn00207; conditional)
  requires: carbon-monoxide dehydrogenase (cytochrome b-561) (EC 1.2.2.4)
NAD + D-Glucose <=> NADH + H+ + Gluconolactone (rxn00217; conditional)
  requires: glucose 1-dehydrogenase (NAD+) (EC 1.1.1.118) OR aldose 1-dehydrogenase (EC 1.1.1.121)
NADP + D-Glucose <=> NADPH + H+ + D-Glucono-1,4-lactone (rxn00218; conditional)
  requires: glucose 1-dehydrogenase (NADP+) (EC 1.1.1.119)
O2 + D-Glucose <=> H2O2 + 2-Dehydro-D-glucose (rxn00219; conditional)
  requires: pyranose oxidase (EC 1.1.3.10)
H2O + D-glucose-6-phosphate <=> Phosphate + D-Glucose (rxn00220; conditional)
  requires: sugar-terminal-phosphatase (EC 3.1.3.58) OR glucose-6-phosphatase (EC 3.1.3.9)
H2O + Acetylpyruvate <=> Pyruvate + Acetate + H+ (rxn00233; conditional)
  requires: acetylpyruvate hydrolase (EC 3.7.1.6)
H2O + 6-Acetyl-D-glucose <=> D-Glucose + Acetate + H+ (rxn00235; conditional)
H2O + GDP-glucose <=> D-Glucose + GDP + H+ (rxn00243; conditional)
H2O + Oxaloacetate <=> Acetate + H+ + Oxalate (rxn00244; conditional)
O2 + L-Malate <=> H2O2 + Oxaloacetate (rxn00264; conditional)
  requires: malate oxidase (EC 1.1.3.3)
Oxaloacetate <=> enol-Oxaloacetate (rxn00266; conditional)
Acetyl-CoA + Glycine <=> CoA + 2-Amino-acetoacetate (rxn00273; gapfilling)
Oxaloacetate + Glycine <=> Glyoxalate + L-Aspartate (rxn00276; conditional)
Acetyl-CoA + L-Alanine <=> CoA + 2-Amino-4-oxopentanoate (rxn00281; gapfilling)
NAD + Succinate <=> NADH + H+ + Fumarate (rxn00284; conditional)
H2O + Succinyl-CoA <=> CoA + Succinate + H+ (rxn00287; conditional)
NAD + L-Lysine <=> NADH + NH3 + 2 H+ + delta1-Piperideine-2-carboxylate (rxn00308; conditional)
Pyruvate + L-Lysine <=> L-Alanine + Allysine (rxn00315; conditional)
2-Oxoglutarate + L-Lysine <=> L-Glutamate + Allysine (rxn00317; conditional)
L-Lysine <=> NH3 + L-Pipecolate (rxn00319; gapfilling)
H2O + L-Lysine 1,6-lactam <=> L-Lysine (rxn00323; conditional)
ATP + NH3 + L-Aspartate <=> ADP + Phosphate + H+ + L-Asparagine (rxn00339; conditional)
UDP-N-acetylglucosamine + UDP-galactose <=> H+ + UMP + UDP-N-acetyl-6-(D-galactose-1-phospho)-D-glucosamine (rxn00357; conditional)
Glucose-1-phosphate + Riboflavin <=> D-Glucose + FMN (rxn00393; conditional)
NAD + L-Arginine <=> H+ + Nicotinamide + N(omega)-(ADP-D-ribosyl)-L-arginine (rxn00397; gapfilling)
H2O + O2 + L-Arginine <=> NH3 + H2O2 + 2-Oxoarginine (rxn00398; gapfilling)
NADPH + 3 O2 + 2 L-Arginine <=> 2 H2O + NADP + H+ + 2 Citrulline + 2 NO (rxn00399; gapfilling)
Pyruvate + CTP <=> Phosphoenolpyruvate + H+ + CDP (rxn00411; conditional)
CTP <=> PPi + 3',5'-Cyclic CMP (rxn00413; conditional)
  requires: cytidylate cyclase (EC 4.6.1.6)
ATP + L-Serine + H+ <=> PPi + (L-Seryl)adenylate (rxn00418; gapfilling)
H2O + NAD + L-Serine <=> NADH + NH3 + H+ + Hydroxypyruvate (rxn00419; conditional)
PPi + L-Serine <=> Phosphate + H+ + phosphoserine (rxn00421; conditional)
H2O2 + Methanol <=> 2 H2O + Formaldehyde (rxn00427; conditional)
  requires: catalase (EC 1.11.1.6) OR peroxidase (EC 1.11.1.7)
2-Oxoglutarate + TPP + H+ <=> CO2 + Succinatesemialdehyde-thiamindiphosphateanion (rxn00442; gapfilling)
S-Adenosyl-L-methionine + L-Methionine <=> S-Adenosyl-homocysteine + S-Methyl-L-methionine (rxn00451; conditional)
MTTL + O-Acetyl-L-homoserine <=> Acetate + L-Methionine + H+ (rxn00453; conditional)
Glyoxalate + L-Methionine <=> Glycine + 4-methylthio 2-oxobutyrate (rxn00454; conditional)
L-Methionine <=> D-Methionine (rxn00457; conditional)
L-Methionine + H+ <=> CO2 + 3-Methylthiopropanamine (rxn00458; conditional)
Pyruvate + UTP <=> UDP + Phosphoenolpyruvate + H+ (rxn00460; conditional)
Ornithine + 2 Benzoyl-CoA <=> 2 CoA + 2 H+ + L-Ornithuric acid (rxn00464; conditional)
H2O + 2 H+ + Citrulline <=> CO2 + NH3 + Ornithine (rxn00465; conditional)
2-Oxoglutarate + Ornithine <=> H2O + L-Glutamate + H+ + 3,4-Dihydro-2H-Pyrrole-2-carboxylate (rxn00468; conditional)
H2O + NAD + L-Tryptophan <=> NADH + NH3 + H+ + Indolepyruvate (rxn00475; conditional)
  requires: tryptophan dehydrogenase (EC 1.4.1.19)
H2O + NADP + L-Tryptophan <=> NADPH + NH3 + H+ + Indolepyruvate (rxn00476; conditional)
  requires: tryptophan dehydrogenase (EC 1.4.1.19)
S-Adenosyl-L-methionine + L-Tryptophan <=> S-Adenosyl-homocysteine + H+ + Abrine (rxn00482; gapfilling)
ATP + L-Phenylalanine <=> PPi + H+ + N-Adenylyl-L-phenylalanine (rxn00486; conditional)
L-Aspartate + Phenylpyruvate <=> Oxaloacetate + L-Phenylalanine (rxn00494; conditional)
Pyruvate + ITP <=> Phosphoenolpyruvate + H+ + IDP (rxn00517; conditional)
D-Glucose + ITP <=> H+ + D-glucose-6-phosphate + IDP (rxn00518; conditional)
ATP + L-Arginine + L-Tyrosine <=> PPi + AMP + H+ + Kyotorphin (rxn00528; conditional)
CTP + D-fructose-6-phosphate <=> H+ + CDP + D-fructose-1,6-bisphosphate (rxn00554; conditional)
UTP + D-fructose-6-phosphate <=> UDP + H+ + D-fructose-1,6-bisphosphate (rxn00556; conditional)
ITP + D-fructose-6-phosphate <=> H+ + IDP + D-fructose-1,6-bisphosphate (rxn00557; conditional)
H2O + Nitrite <=> O2 + Hydroxylamine (rxn00570; conditional)
H2O2 + Acetaldehyde + Nitrite <=> H2O + O2 + Nitroethane (rxn00573; conditional)
UDP-galactose + Sucrose <=> UDP + H+ + Planteose (rxn00581; conditional)
Sucrose <=> Palatinose (rxn00582; conditional)
NAD + 1,2-Dihydroxycyclohexa-3,5-diene-1-carboxylate <=> NADH + CO2 + Catechol (rxn00591; gapfilling)
S-Adenosyl-L-methionine + Catechol <=> S-Adenosyl-homocysteine + H+ + Guaiacol (rxn00596; conditional)
Glycine + Succinyl-CoA <=> CoA + 2-Amino-3-oxoadipate (rxn00600; gapfilling)
NADP + D-glucitol 6-phosphate <=> NADPH + H+ + D-glucose-6-phosphate (rxn00603; conditional)
  requires: aldose-6-phosphate reductase (NADPH) (EC 1.1.1.200)
NADP + Glycerol-3-phosphate <=> NADPH + H+ + Glyceraldehyde3-phosphate (rxn00613; conditional)
  requires: glycerol-3-phosphate 1-dehydrogenase (NADP+) (EC 1.1.1.177)
D-Glucose + Glycerol-3-phosphate <=> D-glucose-6-phosphate + Glycerol (rxn00617; conditional)
UDP-galactose + Glycerol-3-phosphate <=> UDP + H+ + 2-(alpha-D-Galactosyl)-sn-glycerol 3-phosphate (rxn00618; conditional)
UDP-galactose + Glycerol-3-phosphate <=> UDP + H+ + alpha-D-Galactosyl-(1,1')-sn-glycerol 3-phosphate (rxn00619; conditional)
  requires: sn-glycerol-3-phosphate 1-galactosyltransferase (EC 2.4.1.96)
S + Sulfite <=> H2S2O3 (rxn00625; gapfilling)
NADP + D-Fructose <=> NADPH + H+ + 5-Dehydro-D-fructose (rxn00631; conditional)
  requires: fructose 5-dehydrogenase (NADP+) (EC 1.1.1.124)
D-Glucose + D-Fructose <=> Gluconolactone + Sorbitol (rxn00633; conditional)
  requires: glucose-fructose oxidoreductase (EC 1.1.99.28)
ITP + D-Fructose <=> H+ + D-fructose-6-phosphate + IDP (rxn00635; conditional)
H2O + 2 Glucose-1-phosphate <=> 2 Phosphate + Maltose (rxn00703; conditional)
O2 + Hydrouracil <=> H2O2 + Uracil (rxn00718; conditional)
Malonyl-CoA + Anthranilate <=> CoA + N-Malonylanthranilate (rxn00730; conditional)
H+ + Anthranilate <=> CO2 + Aniline (rxn00731; conditional)
0.5 O2 + Phosphate + H+ + 2-Oxobutyrate <=> H2O + CO2 + Propionyl phosphate (rxn00734; gapfilling)
3-phosphoadenylylsulfate + Choline <=> Adenosine 3-5-bisphosphate + H+ + Choline sulfate (rxn00755; conditional)
  requires: choline sulfotransferase (EC 2.8.2.6)
H2O + Glycerol 2-phosphate <=> Phosphate + Glycerol (rxn00766; conditional)
PPi + Glycerol <=> Phosphate + H+ + Glycerol-3-phosphate (rxn00767; conditional)
ATP + ribose-5-phosphate <=> ADP + H+ + Ribose 1,5-bisphosphate (rxn00771; conditional)
ADP + H+ + ribose-5-phosphate <=> Phosphate + ADPribose (rxn00773; conditional)
ATP + CoA + BIOT <=> PPi + AMP + Biotinyl-CoA (rxn00793; conditional)
2 S + Dethiobiotin <=> H+ + BIOT + H2S (rxn00796; gapfilling)
D-Ribose <=> D-Ribulose (rxn00798; conditional)
Acetyl-CoA + L-Leucine <=> CoA + H+ + N-Acetyl-L-leucine (rxn00805; conditional)
O2 + Galactose <=> H2O2 + D-galacto-Hexodialdose (rxn00815; conditional)
  requires: galactose oxidase (EC 1.1.3.9)
D-Glucose + dATP <=> H+ + D-glucose-6-phosphate + dADP (rxn00841; conditional)
D-Fructose + dATP <=> H+ + D-fructose-6-phosphate + dADP (rxn00842; conditional)
NADPH + O2 + H+ + Methane <=> H2O + NADP + Methanol (rxn00844; conditional)
L-Glutamine + D-Alanine <=> NH3 + gamma-L-Glutamyl-D-alanine (rxn00850; conditional)
H2O + 2 NAD + L-Histidinol <=> 2 NADH + 6 H+ + L-Histidine (rxn00859; conditional)
  requires: histidinol dehydrogenase (EC 1.1.1.23)
Acetyl-CoA + L-Histidine <=> CoA + H+ + N-Acetyl-L-histidine (rxn00861; conditional)
Isobutyryl-CoA <=> Butyryl-CoA (rxn00877; conditional)
S-Adenosyl-L-methionine + L-Inositol <=> S-Adenosyl-homocysteine + H+ + 4-O-Methyl-myo-inositol (rxn00886; conditional)
S-Adenosyl-L-methionine + L-Inositol <=> S-Adenosyl-homocysteine + H+ + 6-O-Methyl-myo-inositol (rxn00887; gapfilling)
H2O + sn-glycero-3-Phospho-1-inositol <=> H+ + Glycerol-3-phosphate + L-Inositol (rxn00889; conditional)
H2O + NAD + N-Acetyl-D-glucosamine <=> NADH + 2 H+ + N-Acetyl-D-glucosaminate (rxn00893; conditional)
  requires: N-acetylhexosamine 1-dehydrogenase (EC 1.1.1.240)
H2O + O2 + N-Acetyl-D-glucosamine <=> H2O2 + H+ + N-Acetyl-D-glucosaminate (rxn00894; conditional)
  requires: N-acylhexosamine oxidase (EC 1.1.3.29)
UDP-galactose + N-Acetyl-D-glucosamine <=> UDP + H+ + N-Acetyllactosamine (rxn00896; conditional)
NAD + CoA + 3-Methyl-2-oxobutanoate <=> NADH + CO2 + Isobutyryl-CoA (rxn00899; conditional)
2-Dehydropantoate <=> Formaldehyde + 3-Methyl-2-oxobutanoate (rxn00905; conditional)
  requires: 2-dehydropantoate aldolase (EC 4.1.2.12)
5-10-Methylenetetrahydrofolate + FADH2 <=> FAD + 5-Methyltetrahydrofolate (rxn00909; gapfilling)
S-Adenosyl-L-methionine + Phenol <=> S-Adenosyl-homocysteine + H+ + Anisole (rxn00922; conditional)
UDP-glucose + Phenol <=> UDP + H+ + Aryl beta-D-glucoside (rxn00923; conditional)
H2O + Arylsulfate <=> Sulfate + H+ + Phenol (rxn00925; conditional)
NAD + CoA + Hexadecanal <=> NADH + H+ + Palmitoyl-CoA (rxn00944; conditional)
  requires: hexadecanal dehydrogenase (acylating) (EC 1.2.1.42)
Acetyl-CoA + Citrate <=> Acetate + (3S)-Citryl-CoA (rxn00972; conditional)
ITP + D-Mannose <=> H+ + IDP + D-mannose-6-phosphate (rxn00976; conditional)
dATP + D-Mannose <=> H+ + dADP + D-mannose-6-phosphate (rxn00978; conditional)
S-Adenosyl-L-methionine + Carboxylic acid <=> S-Adenosyl-homocysteine + H+ + Fatty acid methyl ester (rxn00982; conditional)
L-Glutamine + Phenylpyruvate <=> L-Phenylalanine + 2-Oxoglutaramate (rxn01001; conditional)
L-Tryptophan + Phenylpyruvate <=> L-Phenylalanine + Indolepyruvate (rxn01002; conditional)
UTP + D-Glucuronate 1-phosphate <=> PPi + UDPglucuronate (rxn01006; gapfilling)
L-Lysine + Carbamoylphosphate <=> Phosphate + H+ + L-Homocitrulline (rxn01017; conditional)
Putrescine + Carbamoylphosphate <=> Phosphate + H+ + N-Carbamoylputrescine (rxn01020; conditional)
O2 + 2-Oxoglutarate + Thymine <=> CO2 + Succinate + 5-Hydroxymethyluracil (rxn01026; conditional)
ATP + CELB <=> ADP + H+ + cellobiose 6-phoshate (rxn01049; conditional)
O2 + CELB <=> H2O2 + Cellobiose-1,5-lactone (rxn01050; conditional)
  requires: cellobiose dehydrogenase (acceptor) (EC 1.1.99.18)
CELB <=> D-Glucosyl-D-mannose (rxn01052; conditional)
NADPH + O2 + H+ + Cholesterol <=> H2O + NADP + Cholesterol-5alpha,6beta-epoxide (rxn01059; gapfilling)
NADPH + O2 + H+ + Cholesterol <=> H2O + NADP + Cholesterol-5beta,6beta-epoxide (rxn01060; conditional)
NADPH + O2 + H+ + Cholesterol <=> H2O + NADP + 20alpha-Hydroxycholesterol (rxn01061; gapfilling)
H2O + Cholesteryl-beta-D-glucoside <=> D-Glucose + Cholesterol (rxn01065; conditional)
L-Threonine <=> D-Threonine (rxn01070; conditional)
  requires: threonine racemase (EC 5.1.1.6)
H2O + O2 + Aminoethanol <=> NH3 + H2O2 + Glycolaldehyde (rxn01072; conditional)
ATP + Glucuronate <=> ADP + D-Glucuronate 1-phosphate (rxn01077; gapfilling)
H+ + L-Asparagine + Hydroxylamine <=> NH3 + L-Aspartylhydroxamate (rxn01083; conditional)
O2 + 2,3-Dihydroxybenzoate <=> 2 H+ + 2-Carboxy-cis,cis-muconate (rxn01095; conditional)
  requires: 2,3-dihydroxybenzoate 2,3-dioxygenase (EC 1.13.11.28)
ATP + L-Serine + 2,3-Dihydroxybenzoate <=> ADP + Phosphate + H+ + 2,3-Dihydroxy-N-benzoyl-L-serine (rxn01097; gapfilling)
ATP + L-Serine + 2,3-Dihydroxybenzoate <=> PPi + AMP + H+ + 2,3-Dihydroxy-N-benzoyl-L-serine (rxn01098; gapfilling)
GTP + 3-Phosphoglycerate <=> GDP + 1,3-Bisphospho-D-glycerate (rxn01105; conditional)
UDP-galactose + Undecaprenylphosphate <=> UMP + alpha-D-Galactosyl-diphosphoundecaprenol (rxn01119; conditional)
  requires: undecaprenyl-phosphate galactose phosphotransferase (EC 2.7.8.6)
NADP + 2-keto-3-deoxygluconate <=> NADPH + H+ + (4S,5S)-4,5-Dihydroxy-2,6-dioxohexanoate (rxn01125; conditional)
  requires: 2-dehydro-3-deoxy-D-gluconate 6-dehydrogenase (EC 1.1.1.126)
H2O + O2 + Dimethylglycine <=> H2O2 + Formaldehyde + Sarcosine (rxn01141; conditional)
ADP + Thymidine <=> AMP + H+ + dTMP (rxn01144; conditional)
AMP + Thymidine <=> Adenosine + dTMP (rxn01147; conditional)
ATP + D-Arabinose <=> ADP + H+ + D-Arabinose5-phosphate (rxn01148; conditional)
NAD + D-Arabinose <=> NADH + H+ + D-Arabinono-1,4-lactone (rxn01149; conditional)
  requires: D-arabinose 1-dehydrogenase (EC 1.1.1.116) OR D-arabinose 1-dehydrogenase [NAD(P)+] (EC 1.1.1.117)
NADP + D-Arabinose <=> NADPH + H+ + D-Arabinono-1,4-lactone (rxn01150; conditional)
  requires: D-arabinose 1-dehydrogenase [NAD(P)+] (EC 1.1.1.117)
KDO <=> Pyruvate + D-Arabinose (rxn01151; conditional)
D-Arabinose <=> D-Ribulose (rxn01152; conditional)
ATP + L-Glutamate + Methanamine <=> ADP + Phosphate + H+ + N5-Methyl-L-glutamine (rxn01159; conditional)
H2O + N-Methyl-2-oxoglutaramate <=> 2-Oxoglutarate + Methanamine (rxn01161; conditional)
H2O + Methylguanidine <=> Urea + Methanamine (rxn01162; conditional)
ATP + CoA + Arachidonate <=> PPi + AMP + Arachidonyl-CoA (rxn01168; conditional)
H2O2 + Nitrite + 3-Oxopropanoate <=> H2O + O2 + 3-aci-Nitropropanoate (rxn01175; conditional)
NH3 + APS <=> Sulfate + 2 H+ + Adenosine 5'-phosphoramidate (rxn01185; conditional)
4-Hydroxy-2-ketopimelate <=> Pyruvate + 4-Oxobutanoate (rxn01202; conditional)
NAD + CoA + 4MOP <=> NADH + CO2 + Isovaleryl-CoA (rxn01207; conditional)
ADP + Phosphate + H+ + 10-Formyltetrahydrofolate <=> H2O + ATP + 5-Formyltetrahydrofolate (rxn01209; gapfilling)
L-Tryptophan + DMAPP <=> PPi + 4-(3-Methylbut-2-enyl)-L-tryptophan (rxn01212; conditional)
Isopentenyldiphosphate + DMAPP <=> PPi + Neryl diphosphate (rxn01214; conditional)
5-10-Methylenetetrahydrofolate + dCMP <=> Dihydrofolate + Deoxy-5-methylcytidylate (rxn01224; conditional)
  requires: deoxycytidylate C-methyltransferase (EC 2.1.1.54)
H2O + Lactose-6-phosphate <=> Phosphate + LACT (rxn01228; gapfilling)
FAD + LACT <=> FADH2 + 3-Ketolactose (rxn01229; gapfilling)
NADP + L-Sorbose <=> NADPH + H+ + 5-Dehydro-D-fructose (rxn01239; conditional)
  requires: sorbose 5-dehydrogenase (NADP+) (EC 1.1.1.123)
O2 + L-Sorbose <=> H2O2 + 5-Dehydro-D-fructose (rxn01240; conditional)
  requires: L-sorbose oxidase (EC 1.1.3.11)
Pyruvate + H+ + Lipoamide <=> CO2 + S-Acetyldihydrolipoamide (rxn01242; conditional)
2-Oxoglutarate + H+ + Lipoamide <=> CO2 + S-Succinyldihydrolipoamide (rxn01243; conditional)
H+ + 3-Methyl-2-oxobutanoate + Lipoamide <=> CO2 + S-(2-Methylpropionyl)-dihydrolipoamide (rxn01244; conditional)
H+ + 4MOP + Lipoamide <=> CO2 + S-(3-Methylbutanoyl)-dihydrolipoamide (rxn01245; gapfilling)
2 H2O2 + H+ + Palmitate <=> 3 H2O + CO2 + Pentadecanal (rxn01246; conditional)
  requires: fatty-acid peroxidase (EC 1.11.1.3)
UDP-glucose + Niacin <=> UDP + N-Glucosylnicotinate (rxn01263; conditional)
Glycine + Niacin <=> H2O + Nicotinurate (rxn01264; gapfilling)
NAD + GLCN <=> NADH + H+ + 5-Dehydrogluconate (rxn01276; conditional)
  requires: gluconate 5-dehydrogenase (EC 1.1.1.69)
H2O + 2-Phospho-D-glycerate <=> Phosphate + Glycerate (rxn01282; conditional)
NAD + L-Arabinose <=> NADH + H+ + L-Arabinono-1,5-lactone (rxn01288; gapfilling)
Acetyl-CoA + Neu5Ac <=> CoA + N-Acetyl-4-O-acetylneuraminate (rxn01318; conditional)
Acetyl-CoA + Neu5Ac <=> CoA + N-Acetyl-7-O-acetylneuraminate (rxn01319; conditional)
Acetyl-CoA + Neu5Ac <=> CoA + N-Acetyl-9-O-acetylneuraminate (rxn01320; conditional)
NADP + DHA <=> NADPH + H+ + Androstenedione (rxn01339; gapfilling)
NADPH + O2 + H+ + Androstenedione <=> H2O + NADP + 19-Hydroxyandrostenedione (rxn01340; gapfilling)
CTP + Sedoheptulose7-phosphate <=> H+ + CDP + Sedoheptulose 1,7-bisphosphate (rxn01346; gapfilling)
UTP + Sedoheptulose7-phosphate <=> UDP + H+ + Sedoheptulose 1,7-bisphosphate (rxn01347; gapfilling)
ITP + Sedoheptulose7-phosphate <=> H+ + IDP + Sedoheptulose 1,7-bisphosphate (rxn01348; gapfilling)
H+ + ABEE <=> CO2 + Aniline (rxn01356; conditional)
3-phosphoadenylylsulfate + Aniline <=> Adenosine 3-5-bisphosphate + H+ + Benzenamine sulfate (rxn01357; conditional)
NADP + S-Dihydroorotate <=> NADPH + H+ + Orotate (rxn01359; conditional)
O2 + 2-Oxoglutarate + Deoxyuridine <=> CO2 + Succinate + Uridine (rxn01369; conditional)
H2O + N(omega)-(ADP-D-ribosyl)-L-arginine <=> L-Arginine + ADPribose (rxn01376; conditional)
H2O + N(omega)-(ADP-D-ribosyl)-L-arginine <=> L-Arginine + ADPribose (rxn01376; gapfilling)
Acetyl-CoA + Bekanamycin <=> CoA + H+ + N6'-Acetylkanamycin-B (rxn01379; conditional)
H2O + N1-Acetylspermidine <=> Acetate + Spermidine (rxn01402; gapfilling)
Putrescine + Spermidine <=> 1,3-Propanediamine + Homospermidine (rxn01405; conditional)
Carnitine <=> H2O + 4-(Trimethylammonio)but-2-enoate (rxn01410; conditional)
NADP + Sphingoid <=> NADPH + H+ + 3-Ketosphingosine (rxn01412; gapfilling)
NADH + H+ + 2-Oxoadipate <=> NAD + 2-Hydroxyadipate (rxn01417; conditional)
  requires: 2-oxoadipate reductase (EC 1.1.1.172)
H+ + Lipoamide + 2-Oxoadipate <=> CO2 + S-Glutaryldihydrolipoamide (rxn01424; gapfilling)
Putrescine + Caffeoyl-CoA <=> CoA + H+ + N-Caffeoylputrescine (rxn01428; conditional)
Isocitrate + Caffeoyl-CoA <=> CoA + 2-Caffeoylisocitrate (rxn01430; conditional)
Glyoxalate + L-Kynurenine <=> Glycine + 4-(2-Aminophenyl)-2,4-dioxobutanoate (rxn01436; conditional)
H2O + O2 + GLUM <=> H2O2 + H+ + Glucosaminate (rxn01440; gapfilling)
H2O + N-Sulfo-D-glucosamine <=> Sulfate + GLUM (rxn01441; conditional)
ITP + GLUM <=> H+ + IDP + D-Glucosamine phosphate (rxn01442; conditional)
dATP + GLUM <=> H+ + dADP + D-Glucosamine phosphate (rxn01443; conditional)
S-Adenosyl-L-methionine + Indolepyruvate <=> S-Adenosyl-homocysteine + H+ + (S)-beta-Methylindolepyruvate (rxn01448; conditional)
H2O + NAD + D-Galacturonate <=> NADH + 2 H+ + D-Mucic acid (rxn01456; conditional)
  requires: uronate dehydrogenase (EC 1.1.1.203)
Geranyldiphosphate <=> PPi + Terpinolene (rxn01472; conditional)
2-Oxoglutarate + D-3-Amino-isobutanoate <=> L-Glutamate + 3-Oxo-2-methylpropanoate (rxn01481; gapfilling)
Pyruvate + D-3-Amino-isobutanoate <=> L-Alanine + 3-Oxo-2-methylpropanoate (rxn01482; conditional)
H2O + D-fructose-1,6-bisphosphate <=> Phosphate + D-fructose-1-phosphate (rxn01491; gapfilling)
H2O + HMG-CoA <=> CoA + H+ + Meglutol (rxn01502; conditional)
  requires: hydroxymethylglutaryl-CoA hydrolase (EC 3.1.2.5)
Succinyl-CoA + Meglutol <=> Succinate + HMG-CoA (rxn01503; conditional)
UDP-glucose + Sterol <=> UDP + H+ + Sterol 3-beta-D-glucoside (rxn01525; conditional)
Retinal <=> 11-cis-Retinal (rxn01532; conditional)
H2O + 2 O2 + Thiamin <=> 2 H2O2 + H+ + Thiamin acetic acid (rxn01536; conditional)
  requires: thiamine oxidase (EC 1.1.3.23)
2 H2O + Malonylurea <=> H+ + Urea + Malonate (rxn01542; gapfilling)
H2O + H+ + Guanosine <=> NH3 + Xanthosine (rxn01547; conditional)
ATP + L-Glutamate + Histamine <=> ADP + Phosphate + 2 H+ + N(alpha)-gamma-L-Glutamylhistamine (rxn01552; gapfilling)
ATP + L-Glutamate + Histamine <=> PPi + AMP + 2 H+ + N(alpha)-gamma-L-Glutamylhistamine (rxn01553; gapfilling)
D-glucose-6-phosphate + GDP-glucose <=> GDP + H+ + Trehalose 6-phosphate (rxn01561; conditional)
L-Valine + 3MOP <=> 3-Methyl-2-oxobutanoate + L-Isoleucine (rxn01577; conditional)
NADPH + O2 + H+ + Progesterone <=> H2O + NADP + Testosterone acetate (rxn01585; conditional)
NADP + Pregnenolone <=> NADPH + H+ + Progesterone (rxn01587; gapfilling)
ATP + Formate + Dihydrofolate <=> ADP + Phosphate + 10-Formyldihydrofolate (rxn01604; conditional)
H+ + 2-Amino-3-oxoadipate <=> CO2 + 5-Aminolevulinate (rxn01627; gapfilling)
Pyruvate + L-2,4-Diaminobutyrate <=> L-Alanine + L-Aspartate4-semialdehyde (rxn01645; conditional)
ATP + Farnesyldiphosphate <=> ADP + Farnesyl triphosphate (rxn01655; conditional)
Farnesyldiphosphate <=> PPi + (-)-ABA (rxn01659; gapfilling)
Farnesyldiphosphate <=> NPP (rxn01660; conditional)
D-threo-Isocitric acid <=> D-erythro-Isocitric acid (rxn01665; conditional)
NTP + Deoxycytidine <=> H+ + dCMP + NDP (rxn01668; conditional)
H+ + D-Galactose 1-phosphate + TTP <=> PPi + dTDP-galactose (rxn01676; conditional)
ribose-5-phosphate + ACTN <=> Acetaldehyde + 1-Deoxy-D-altro-heptulose 7-phosphate (rxn01687; conditional)
H2O + NADP + Formate + Estrone <=> NADPH + O2 + 19-Oxoandrostendione (rxn01691; gapfilling)
CELB + Chinone <=> Quinol + Cellobiose-1,5-lactone (rxn01700; conditional)
  requires: cellobiose dehydrogenase (acceptor) (EC 1.1.99.18)
Retinol <=> 11-cis-Retinol (rxn01703; conditional)
Palmitoyl-CoA + Ecdysone <=> CoA + Ecdysone palmitate (rxn01708; conditional)
L-Serine + Pyrazole <=> H2O + beta-Pyrazol-1-ylalanine (rxn01711; conditional)
Feruloyl-CoA + Tyramine <=> CoA + H+ + N-Feruloyltyramine (rxn01718; conditional)
Acetyl-CoA + Aniline <=> CoA + N-Acetylarylamine (rxn01719; conditional)
UDP-glucose + Aniline <=> UDP + H+ + N-D-Glucosylarylamine (rxn01720; conditional)
  requires: arylamine glucosyltransferase (EC 2.4.1.71)
NAD + Carnitine <=> NADH + H+ + 3-Dehydrocarnitine (rxn01725; conditional)
  requires: carnitine 3-dehydrogenase (EC 1.1.1.108)
Acetyl-CoA + Carnitine <=> CoA + O-Acetylcarnitine (rxn01726; conditional)
H+ + Carnitine <=> CO2 + 2-Methylcholine (rxn01728; conditional)
CoA + GTP + Itaconate <=> Phosphate + GDP + Itaconyl-CoA (rxn01732; conditional)
CoA + ITP + Itaconate <=> Phosphate + IDP + Itaconyl-CoA (rxn01733; conditional)
H2O + H+ + Quercitrin <=> Quercetin + L-Rhamnose (rxn01760; conditional)
3 H+ + 3 Malonyl-CoA + Benzoyl-CoA <=> 4 CoA + 3 CO2 + 2,4,6-Trihydroxybenzophenone (rxn01770; conditional)
NADPH + O2 + H+ + Benzoyl-CoA <=> H2O + NADP + 3-Hydroxybenzoyl-CoA (rxn01771; conditional)
Anthranilate + Benzoyl-CoA <=> CoA + N-Benzoylanthranilate (rxn01774; conditional)
Acetyl-CoA + D-Tryptophan <=> CoA + H+ + N-Acetyl-D-tryptophan (rxn01797; conditional)
O2 + 2-Oxoglutarate + Deoxyuridine <=> CO2 + Succinate + Uracil + Deoxyribonolactone (rxn01801; conditional)
Citramalyl-CoA <=> H2O + Itaconyl-CoA (rxn01804; conditional)
H2O + L-Arabinono-1,5-lactone <=> H+ + L-Arabinonate (rxn01829; gapfilling)
NADPH + O2 + H+ + Cyclopentanone <=> H2O + NADP + 5-Valerolactone (rxn01856; conditional)
H2O + NAD + (CH3)3N <=> NADH + 2 H+ + (CH3)3NO (rxn01861; conditional)
  requires: trimethylamine-N-oxide reductase (EC 1.6.6.9)
H2O + FAD + Betaine aldehyde <=> H+ + BET + FADH2 (rxn01869; gapfilling)
Glutaryl-CoA + Dihydrolipoamide <=> CoA + S-Glutaryldihydrolipoamide (rxn01873; gapfilling)
S-Adenosyl-L-methionine + Methyl sulfide <=> S-Adenosyl-homocysteine + Trimethylsulfonium (rxn01874; conditional)
  requires: thioether S-methyltransferase (EC 2.1.1.96)
H2O + Glycerophosphocholine <=> H+ + Glycerol + Phosphocholine (rxn01886; conditional)
H2O + CMP-N-acylneuraminate <=> CMP + H+ + N-Acylneuraminate (rxn01891; conditional)
CTP + N-Acylneuraminate <=> PPi + CMP-N-acylneuraminate (rxn01892; conditional)
3-Oxo-delta5-steroid <=> 3-Oxo-delta4-steroid (rxn01914; conditional)
H+ + 2-Dehydro-D-gluconate <=> H2O + 2-Dehydro-D-glucono-1,5-lactone (rxn01922; gapfilling)
ATP + 2-Phospho-D-glycerate <=> ADP + H+ + DPG (rxn01926; conditional)
O2 + 3-Hydroxyanthranilate <=> H2O2 + 6-Imino-5-oxocyclohexa-1,3-dienecarboxylate (rxn01928; conditional)
  requires: 3-hydroxyanthranilate oxidase (EC 1.10.3.5)
S-Adenosyl-L-methionine + 3-Hydroxyanthranilate <=> S-Adenosyl-homocysteine + H+ + 3-Hydroxy-4-methylanthranilate (rxn01929; conditional)
H+ + 3-Hydroxyanthranilate <=> CO2 + o-Aminophenol (rxn01931; conditional)
3 O2 + 2 3-Hydroxyanthranilate <=> 3 H2O2 + Cinnavalininate (rxn01932; gapfilling)
Phosphate + N-Acetyl-D-mannosamine <=> H2O + N-Acetylmannosamine 6-phosphate (rxn01952; conditional)
NADPH + O2 + H+ + 4-Hydroxybenzyl cyanide <=> H2O + NADP + 4-Hydroxymandelonitrile (rxn01954; conditional)
UDP-glucose + 4-Hydroxymandelonitrile <=> UDP + H+ + Taxiphyllin (rxn01955; conditional)
H2O + D-Arabinono-1,4-lactone <=> H+ + D-Arabinonate (rxn01959; conditional)
O2 + D-Arabinono-1,4-lactone <=> H2O2 + H+ + D-erythro-Ascorbate (rxn01960; gapfilling)
NADPH + O2 + H+ + Cholesterol <=> H2O + NADP + 22beta-Hydroxycholesterol (rxn01965; gapfilling)
ATP + beta-Alanine + gamma-Glutamylcysteine <=> ADP + Phosphate + H+ + gamma-L-Glutamyl-L-cysteinyl-beta-alanine (rxn01979; conditional)
Carboxylic acid + Glycerophosphocholine <=> H2O + 3-Lysolecithin (rxn01982; conditional)
CoA + 2-Oxoglutarate + H+ + dTDP-4-acetamido-4,6-dideoxy-D-glucose <=> Acetyl-CoA + L-Glutamate + dTDP-4-oxo-6-deoxy-D-glucose (rxn01998; conditional)
NADP + Prostaglandin D2 <=> NADPH + H+ + (5Z,13E)-9alpha-Hydroxy-11,15-dioxoprosta-5,13-dienoate (rxn02018; conditional)
  requires: 15-hydroxyprostaglandin-D dehydrogenase (NADP+) (EC 1.1.1.196)
NADP + H+ + Hg <=> NADPH + Hg2+ (rxn02021; conditional)
H2O2 + 2 H+ + 2 I- <=> 2 H2O + I2 (rxn02022; conditional)
  requires: iodide peroxidase (EC 1.11.1.8)
NADH + O2 + H+ + Orcinol <=> H2O + NAD + 2,3,5-Trihydroxytoluene (rxn02031; conditional)
H+ + Orsellinate <=> CO2 + Orcinol (rxn02032; conditional)
Acetyl-CoA + Cortisol <=> CoA + Cortell (rxn02036; conditional)
3-phosphoadenylylsulfate + Cortisol <=> Adenosine 3-5-bisphosphate + H+ + Cortisol 21-sulfate (rxn02037; conditional)
NADPH + H+ + Cortisol <=> NADP + 11beta,17alpha,21-Trihydroxypregnenolone (rxn02040; gapfilling)
HCN + Cysteine <=> H+ + H2S + L-3-Cyanoalanine (rxn02041; conditional)
ITP + D-Hexose <=> H+ + IDP + D-Hexose 6-phosphate (rxn02043; conditional)
dATP + D-Hexose <=> H+ + dADP + D-Hexose 6-phosphate (rxn02044; conditional)
NADP + ACTN <=> NADPH + H+ + DTYL (rxn02049; gapfilling)
H+ + Glycolate + F- <=> H2O + HFA (rxn02050; conditional)
ATP + Sorbitol <=> ADP + H+ + D-glucitol 6-phosphate (rxn02057; conditional)
H2O + D-glucitol 6-phosphate <=> Phosphate + Sorbitol (rxn02058; conditional)

These steps belong to the pathway Other reactions. (part 10 of 37)